Mir33 (MGI:MGI:3619343)
Organism: Mus musculus
Type: Gene Ontology causal activity model

Annotated activities:
- Mir33 acts causally upstream of or within cholesterol homeostasis [genetic interaction: PMID 20466882]
- Mir33 acts causally upstream of or within post-transcriptional gene silencing [mutant phenotype: PMID 20466882]